A drug

Properties
  Formula: C22H30N2O
  Exact mass: 338.2358
  Mol weight: 338.49

Efficacy
  Antiarrhythmic

Targets
  SCN1A
  SCN2A
  SCN3A
  SCN4A
  SCN5A
  SCN8A
  SCN9A
  SCN10A
  SCN11A

Pathways of the targets
  Adrenergic signaling in cardiomyocytes (hsa04261)
  Dopaminergic synapse (hsa04728)

Class
  Cardiovascular agent
  DG01653  Antiarrhythmics
  DG01652  Class I antiarrhythmic agent
  DG01649  Class Ia antiarrhythmic agent

The drug described above: Pirmenol (INN)
KEGG drug D08394

Classification
  Drug groups > Cardiovascular agent > DG01653  Antiarrhythmics > DG01652  Class I antiarrhythmic agent > DG01649  Class Ia antiarrhythmic agent > DG01381  Pirmenol
  Target-based classification of drugs > Ion channels > Voltage-gated ion channels > Sodium channels > SCN1A
  Target-based classification of drugs > Ion channels > Voltage-gated ion channels > Sodium channels > SCN2A
  Target-based classification of drugs > Ion channels > Voltage-gated ion channels > Sodium channels > SCN3A
  Target-based classification of drugs > Ion channels > Voltage-gated ion channels > Sodium channels > SCN4A
  Target-based classification of drugs > Ion channels > Voltage-gated ion channels > Sodium channels > SCN5A
  Target-based classification of drugs > Ion channels > Voltage-gated ion channels > Sodium channels > SCN8A
  Target-based classification of drugs > Ion channels > Voltage-gated ion channels > Sodium channels > SCN9A
  Target-based classification of drugs > Ion channels > Voltage-gated ion channels > Sodium channels > SCN10A
  Target-based classification of drugs > Ion channels > Voltage-gated ion channels > Sodium channels > SCN11A

Comment
  Class I antiarrhythmic agent (Ia)
  Chemical structure group: DG01381
  Product (DG01381): D01785<JP>

Cross-references
  CAS: 68252-19-7
  PubChem: 96025080
  ChEBI: 135436
  LigandBox: D08394
  J-GLOBAL: J252.795B
